Deoxyribose-phosphate aldolase (deoC, b4381, UniProt P0A6L0); also called Phosphodeoxyriboaldolase, DERA, Deoxyriboaldolase

Organism: Escherichia coli K-12 MG1655
EC: 4.1.2.4
Location: Cytoplasm
General function: Involved in catalytic activity
Specific function: 2-deoxy-D-ribose 5-phosphate = D- glyceraldehyde 3-phosphate + acetaldehyde

Reactions:
Deoxyribose 5-phosphate => Acetaldehyde + D-Glyceraldehyde 3-phosphate

Pathways:
purine deoxyribonucleosides degradation (PW002077)

Metabolites:
Acetaldehyde; D-Glyceraldehyde 3-phosphate; Deoxyribose 5-phosphate

Gene Ontology:
Component: cell part; cytoplasm; intracellular part
Function: aldehyde-lyase activity; carbon-carbon lyase activity; catalytic activity; deoxyribose-phosphate aldolase activity; lyase activity
Process: cellular nitrogen compound metabolic process; deoxyribonucleotide catabolic process; metabolic process; nitrogen compound metabolic process; nucleobase, nucleoside and nucleotide metabolic process; nucleobase, nucleoside, nucleotide and nucleic acid metabolic process; nucleoside phosphate metabolic process; nucleotide catabolic process; nucleotide metabolic process

References:
PMID 9278503, PMID 7610040, PMID 16738553, PMID 11598300, PMID 6749498, PMID 18723842